Ubiquitin signaling in the activation and deactivation of the IMD pathway signaling
The Drosophila IMD pathway in the activation of the humoral immune response. Anni Kleino, et al. Dev Comp Immunol. ;42(1):10.1016/j.dci.2013.05.014. PMC3808521, F3

Ubiquitin signaling in the activation and deactivation of the IMD pathway signaling. Following PGN recognition and the assembly of a receptor proximal signaling complex, IMD signaling proceeds through at least two distinct paths. Both paths require the proteolytic activity of DREDD, which presumably acts as part of this receptor proximal complex. Once activated, DREDD cleaves Relish, which is necessary for its activation, nuclear translocation and induction of target genes. DREDD also likely cleaves IMD, exposing an IBM at position 31. Cleaved IMD then interacts with IAP2 and is robustly and transiently conjugated with K63-polyubiquitin chains. These chains are thought to serve as a scaffold for both the TAK1/TAB2 complex, through NZF domain of TAB2, and the IKK complex, through the IKKγ subunit. The IKK complex then phosphorylates Relish, which is important for its activation, and contributes in a non-catalytic manner to Relish cleavage. The IMD pathway is also subject to numerous negative regulatory controls, including deubiquitination of IMD by dUSP36. IMD may then be re-ubiquitinated with K48-chains and degraded. Likewise, the ubiquitin-proteasome system is implicated in the control of TAK1, DREDD and Relish by POSH, DNR1 and the SCF complex respectively.

Text mining of the figure suggests these Drosophila melanogaster genes: Dredd, imd, Elp6, eff, POSH, Tab2, Tak1, dnr1, CYLD, key, scf
Text mining of the figure suggests these Mus musculus genes: Iap2, Tab2, Cyld
